Pathway figure: Pathway Bridge Based Multiobjective Optimization Approach for Lurking Pathway Prediction.
Paper: Pathway Bridge Based Multiobjective Optimization Approach for Lurking Pathway Prediction. Rengjing Zhang, et al. Biomed Res Int. 2014;2014:351095. PMC4052696, Figure 9
Text mining of the figure suggests these Homo sapiens genes: OCIAD2, AR, SMAD2, SMAD3, SMAD4, SMAD7

Caption: Analyzing the observations comprehensively on modular study and referring to related literature, the signaling pathway from TGFβ1 targeting OCIAD2 was concluded as shown in : the signaling transmits from TGFβ1- TGFβR1- AR-OCIAD2 in liver cancer mesenchymal stem cell, then differentiates into Tumor-Associated-Fibroblasts (TAFs) in tumor stroma. As the only known mammalian coSMAD, SMAD4 transferred signaling from cytoplasm to TGFB signal. AR, the symbol of androgen receptor, mainly functioned as a DNA-binding transcription factor that regulates target gene expression from cytoplasm into nucleus.
